MNXR107587: S-adenosyl-L-methionine:dimethyl-sulfide S-methyltransferase

Reaction: S-adenosyl-L-homocysteine + trimethylsulfonium = S-adenosyl-L-methionine + dimethyl sulfide
Mass and charge balanced.
EC numbers: 2.1.1.96 (thioether S-methyltransferase)

The same reaction in each source database:
- KEGG R02572 (S-adenosyl-L-methionine:dimethyl-sulfide S-methyltransferase): S-Adenosyl-L-methionine + Dimethyl sulfide <=> S-Adenosyl-L-homocysteine + Trimethylsulfonium
- MetaCyc THIOETHER-S-METHYLTRANSFERASE-RXN: S-adenosyl-L-methionine + dimethyl sulfide => S-adenosyl-L-homocysteine + trimethyl sulfonium
- Rhea 19613: dimethyl sulfide + S-adenosyl-L-methionine = trimethylsulfonium + S-adenosyl-L-homocysteine
- ModelSEED rxn01874 (S-Adenosyl-L-methionine:dimethyl-sulfide S-methyltransferase; R02572; S-adenosyl-L-methionine:dimethyl-sulfide S-methyltransferase; S-adenosyl-L-methionine:thioether S-methyltransferase; thioether S-methyltransferase; thioether methyltransferase): S-Adenosyl-L-methionine + Methyl sulfide = S-Adenosyl-homocysteine + Trimethylsulfonium
- ModelSEED rxn33606 (S-Adenosyl-L-methionine:dimethyl-sulfide S-methyltransferase; S-adenosyl-L-methionine:dimethyl-sulfide S-methyltransferase; S-adenosyl-L-methionine:thioether S-methyltransferase; rxn723_v; thioether S-methyltransferase; thioether methyltransferase): S-Adenosyl-L-methionine + Methyl sulfide = S-Adenosyl-homocysteine + Trimethylsulfonium
